Synthesis, action receptors, and receptor inhibitors of leukotrienes (LTs)
Unraveling cysteinyl leukotrienes and their receptors in inflammation through the brain-gut-lung axis. Xiao-Ru Liu, et al. Virulence. 2025 May 12;16(1). PMC12077450, F1

Synthesis, action receptors, and receptor inhibitors of leukotrienes (LTs). Arachidonic acid serves as the primary precursor for LTs synthesis. It is oxidized by 5-lipoxygenase (5-LO) to generate the intermediate LTA4, after which LT production diverges into two metabolic pathways: one branch involves LTA4 conversion by LTC4 synthase (LTC4S) into LTC4 (a cysteinyl leukotriene, CysLTs), which is subsequently metabolized to LTD4 and LTE4. The other branch utilizes LTA4 hydrolase (LTA4H) to produce LTB4 (a dihydroxy acid leukotriene). Synthesis and release: LTB4 and LTC4 are primarily synthesized intracellularly and exported via transport proteins to act on receptors or generate other LTs. Receptors and inhibitors: 1. BLT: BLT1 Binds LTB4 with high affinity, mediating inflammatory responses. Antagonists include LY293111 and BIIL284. BLT2: primarily associated with tissue repair. 2. CysLTR: CysLT1R: preferentially binds LTD4. Antagonists include Montelukast and Zafirlukast. CysLT2R: Binds both LTC4 and LTD4. Antagonists include HAMI3379 and BayCysLT2. CysLT3R (GPR99): selectively responds to LTE4 but can also be activated by LTC4/LTD4. (figure was created by Figdraw)

Possible Homo sapiens genes, matched automatically to the figure's text: LTA4H, ALOX5, LTC4S, LTB4R, GGT1, GGTLC5P, GGTLC3, GGT2P, GGTLC4P, LTB4R2, CYSLTR1, CYSLTR2
